BNIP5 (Homo sapiens): relations recorded in Comparative Toxicogenomics Database

BNIP5 is affected by N(alpha)-methyl-L-tryptophan [PMID 31054353]; S-(1,2-dichlorovinyl)-L-cysteine [PMID 35811015]; benzo[a]pyrene [PMID 27901495, 30157460]; bisphenol A [PMID 31601247]; doxorubicin [PMID 29803840]; lipopolysaccharide [PMID 35811015]; rotenone [PMID 29955902]; zoledronic acid [PMID 24714768].